# Ferrous iron transport protein C (feoC, b3410, UniProt P64638)

Organism: Escherichia coli K-12 MG1655
General function: iron-sulfur cluster binding
Specific function: May function as a transcriptional regulator that controls feoABC expression.

## Gene Ontology
Function: iron ion binding; iron-sulfur cluster binding